inosine 5'-phosphate degradation

Source: MetaCyc pathway diagram

Processes:
1. IMP + NAD+ + H2O <=> XMP + H+ + NADH
   catalysed by: IMPD 2; IMP dehydrogenase; IMPDH; inosine-5'-monophosphate dehydrogenase; IMPD 1 (inhibited by mizoribine 5'-monophosphate); GuaB (needs or is activated by Cs+, ammonium, K+, Rb+) (inhibited by ribavirin-5'-monophosphate, 3-deaza-GMP, GMP)
2. XMP + H2O => phosphate + xanthosine
   catalysed by: cN-II; 5'-NT
3. xanthosine + phosphate <=> xanthine + α-D-ribose-1-phosphate
   catalysed by: PNP; XapA; purine nucleoside phosphorylase; PpnP
4. H2O + xanthine + NAD+ <=> urate + H+ + NADH
   catalysed by: xanthine dehydrogenase; At4G34890 (inhibited by potassium cyanide, allopurinol, p-hydroxymercuribenzoate); XD; XDH; xanthine oxidase; xanthine oxidoreductase; putative xanthine dehydrogenase (XdhC, XdhB, XdhA); xanthine dehydrogenase (xanthine dehydrogenase α subunit, xanthine dehydrogenase γ subunit, xanthine dehydrogenase β subunit) (needs or is activated by MoO2-molybdopterin cofactor, FAD, an iron-sulfur cluster, Se0) (inhibited by hydrogen cyanide)

Identifier: PWY-5695
